Pathway figure: An idealized representation of T cell metabolism and mitochondrial dynamics in CAR T cell therapy
Paper: Biomarkers for prediction of CAR T therapy outcomes: current and future perspectives. Lucija Levstek, et al. Front Immunol. 2024;15(NA). PMC10979304, F1

Caption: An idealized representation of T cell metabolism and mitochondrial dynamics in CAR T cell therapy. The figure illustrates a simplified representation of T cell metabolism and mitochondrial dynamics during the stages of CAR T cell therapy. The process begins with naive T cells characterized by quiescent mitochondria that mainly use oxidative phosphorylation (OxPhos) as a metabolic pathway. The obtained T cells are transferred to the CAR T production process, where they first undergo activation. This stage is characterized by a significant increase in energy demand and consequently a shift in metabolism towards glycolysis. At the same time, mitochondria undergo fission, multiplication, and formation of cristae - intricate invaginations of the inner membrane that serve to expand the surface area of the inner membrane to increase energy production capacity. After activation, the cells are genetically modified, usually by exploiting viral vectors such as lentiviral or retroviral vectors encoding for a CAR receptor. This modification normally has no significant effect on cellular metabolism or mitochondrial dynamics. Once the genetically modified CAR T cells are produced, they enter a stage of proliferation in which they further multiply their mitochondria and continue to rely on glycolysis to meet their increased energy demands. Subsequent steps include purification and quality control, culminating in the production of the infusion product, which consists mainly of effector T cells (Teff), effector memory T cells (Tem), and central memory T cells (Tcm). Effector T cells are characterized by a high rate of glycolysis and increased mitochondrial biomass, which enables the cells to respond rapidly to target cells and effectively perform their cytotoxic function within a short period of time. Central memory T cells, on the other hand, typically possess elongated mitochondrial structures and primarily utilize oxidative phosphorylation, allowing them to extend their lifespan and persist in the organism. The phenotype of effector memory T cells can be simplistically viewed as a combination of both and therefore exhibits both glycolytic and oxidative phosphorylating metabolism. Once infused into the patient, CAR T cells rapidly recognize tumor cells and exert a cytotoxic effect on them. Cytotoxicity is a highly energy-consuming process characterized by a high rate of glycolysis and increased mitochondrial biomass. Mitochondria are polarized along the cellular cytoskeleton toward the immunological synapse, providing the energy required for production, polarization, and formation of the immunological synapse, as well as for transfer of lytic granules into target cells to induce apoptosis - in the case of CAR T cells, apoptosis of target cancer cells. Remarkably, a single CAR T cell can eliminate multiple cancer cells. Following the cytotoxic effect, the majority of T cells become exhausted, with mitochondria undergoing mitophagy and the cells losing their effector function as all types of metabolism diminish. These cells may undergo apoptosis, initiated by the mitochondria, leading to rupture of cell structures and cell death. However, a small subset of cytotoxic cells transforms into central memory T cells, forming a permanent immunological memory for the specific antigen
